Organism: Escherichia coli K-12
EC: 2.2.1.2

Function:
Involved in catalytic activity. Transaldolase is important for the balance of metabolites in the pentose-phosphate pathway.

Reactions catalysed:
D-Sedoheptulose 7-phosphate + D-Glyceraldehyde 3-phosphate <=> β-D-Fructose 6-phosphate + D-Erythrose 4-phosphate

Enzyme or complex: Transaldolase A (talA, UniProt P0A867)